Organism: Homo sapiens
Source: CollecTRI2
Regulator class: DNA-binding transcription factor
Content: signed links from curated resources and from text mining of abstracts (ExTRI2); counts in brackets are statements of an increase or a decrease

Repressed targets (1):
- CSF1R (colony stimulating factor 1 receptor): ExTRI2; PMID 34155128

Regulator: HMGXB3 (HMG-box containing 3)
